Ceramide biosynthesis via SLC27A2/CERS2 (Human)
Organism: Homo sapiens
Type: Gene Ontology causal activity model

Activities:
1. very long-chain fatty acid-CoA ligase activity, enabled by SLC27A2 [PMID 35181339]
   very long-chain fatty acid anion (located in endoplasmic reticulum membrane) + coenzyme A(4-) (located in endoplasmic reticulum membrane) + ATP(4-) => very long-chain fatty acyl-CoA(4-) (located in endoplasmic reticulum membrane) + adenosine 5'-monophosphate(2-) [PMID 11980911]
   occurs in: endoplasmic reticulum membrane [PMID 35181339]
   part of: ceramide biosynthetic process [PMID 35181339]

2. sphingosine N-acyltransferase activity, enabled by CERS2 [PMID 18165233]
   very long-chain fatty acyl-CoA(4-) (located in endoplasmic reticulum membrane) + sphinganine(1+) (located in cytoplasmic side of endoplasmic reticulum membrane) => N-acylsphinganine (located in cytoplasmic side of endoplasmic reticulum membrane) + coenzyme A(4-) (located in endoplasmic reticulum membrane) [PMID 18165233]
   occurs in: endoplasmic reticulum membrane [PMID 18165233]
   part of: ceramide biosynthetic process [PMID 18165233]

Gene products: CERS2, SLC27A2